YNCO0013C (SGD:S000006747)
GO-CAM causal activity model. Organism: Saccharomyces cerevisiae S288C.

Annotated activities:
- YNCO0013C acts in translational elongation [curator inference: PMID 9023104]
- YNCO0013C has triplet codon-amino acid adaptor activity [match to sequence model: PMID 9023104]
Other statements:
- YNCO0013C (located in cytosol) [curator inference: PMID 9023104]